Pathway figure: The RIG-I/MAVS signaling pathway in cancer cell-selective apoptosis
Paper: The RIG-I/MAVS signaling pathway in cancer cell-selective apoptosis. Yasufumi Kaneda. Oncoimmunology. 2013 Apr 1;2(4):e23566. PMC3654583, F1
Candidate Homo sapiens genes, from OCR of the figure and alias matching: MAVS, IRF1, CXCL10

Caption: Figure 1. Signaling pathway for HVJ-E-mediated anti-tumor effects. Upon fusion with the plasma membrane, the hemagglutinating virus of Japan envelope (HVJ-E) introduces fragments of the viral RNA genome into the cytoplasm, which are recognized by retinoic acid-inducible gene I (RIG-I). The RIG-I/RNA complex associates with the mitochondrial antiviral signaling (MAVS) protein, which in turn promotes the activation of several transcription factors. In cells from the immune system, the RIG-I/MAVS pathway stimulate antitumor immunity via the production of some cytokines such as interferon (IFN)α, IFNβ and CXCL10. In cancer cells, this signaling pathway induces apoptosis upon the activation of pro-apoptotic factors, such as tumor necrosis factor-related apoptosis-inducing ligand (TRAIL) and NOXA.
